fatty acids biosynthesis (yeast)

Organism: Saccharomyces cerevisiae S288C
Source: YeastPathways SGD 22.5

Identifier: PWY3O-31723
Synonyms: type I fatty acids biosynthesis
Pathway class: Fatty Acid Biosynthesis
Linked pathways: a long-chain fatty acyl-CoA -> sphingolipid biosynthesis (yeast) -> superpathway of phosphatidate biosynthesis
Evidence: experimental
References: PMID 65153

Reactions in order:
1. acetyl-CoA + n malonyl-CoA + 2n NADPH + 4n H+ => a long-chain fatty acyl-CoA + n coenzyme A + n CO2 + 2n NADP+ (EC 2.3.1.86; FATTY-ACYL-COA-SYNTHASE-RXN)
   enzyme: fatty-acyl-CoA synthase system, encoded by FAS2 (YPL231W) + FAS1 (YKL182W); cofactors: 4'-phosphopantetheine; evidence: experimental, PMID 3031066

Genes (2): FAS2, FAS1
